Possible Homo sapiens genes, matched automatically to the figure's text: DROSHA, DGCR8, FUS, EWSR1, NUCLEOLIN, RAN, AN, AGO2

Caption: The figure illustrates the steps in the processing of miRNA, also summarized in the text. miRNAs are transcribed by RNA polymerase II into primary-miRNAs (pri-miRNAs) that are processed into precursor-miRNAs (pre-miRNAs) by the Drosha microprocessor complex which includes DGCR8. The DEAD-box RNA helicases p68 and p72 are components of the Drosha complex. Pre-miRNAs are recognized by exportin-5 and Ran-GTP with GTP hydrolysis allowing export to the cytoplasm. In the cytoplasm, pre-miRNAs are processed by the Dicer complex to mature ~22 nt miRNA. The TRBP/PACT complex interacts with and stabilizes Dicer, and transfers miRNA to Argonaute proteins (Ago1, Ago2, Ago3, and Ago4) in the RNA-induced silencing complex (RISC). miRNA guides the RISC complex to target mRNAs by binding to the 3′ UTR or the ORF and represses translation. The silenced mRNA is directed to the P-bodies for degradation. Interactions of ERα with Drosha, p68, and p77; regulation of Ago2 and Dicer; and possible regulation by nongenomic E2signaling (------) are indicated.
Paper: miRNAs and estrogen action. Carolyn M. Klinge. Trends Endocrinol Metab. ;23(5):223-233. PMC3348384, Figure 1
Pathway figure: miRNAs and estrogen action
